MicroRNAs in Serum Exosomes as Circulating Biomarkers for Postmenopausal Osteoporosis
MicroRNAs in Serum Exosomes as Circulating Biomarkers for Postmenopausal Osteoporosis. Hongli Shi, et al. Front Endocrinol (Lausanne). 2022;13:819056. PMC8960856, F4

The potential roles of miRNAs related to BMD in Wnt signaling pathway. Five differently expressed miRNAs (including mir-324-3p, mir-776-3p, mir-1247-5p,mir-330-5p and mir-3124-3p) associated with BMD were predicted to play roles in Wnt signaling pathway through regulating their potential target genes.

Automatic matches of the figure's words to Homo sapiens gene names (unchecked): CER1, SOST, WAS, BAMBI, STOM, RYK, INVS, APC, RHOA, ROCK2, SKP1, CBY1, SMAD4, SMAD3, NLK
Automatic matches of the figure's words to Mus musculus gene names (unchecked): Sost, pcp, Was, Bambi, Stom, Ryk, Invs, da, Apc, Rhoa, Rock2, Skp1, Cby1, Smad4, Smad3, Nlk, Myc
